Organism: Mus musculus

Receptors in cell-cell communication lists:
1. Itga4 (Integrin alpha-4): listed by ConnectomeDB2025, LIANA mouse consensus; inferred from the human pair; PMID 15504110
2. Itgb7 (Integrin beta-7): listed by ConnectomeDB2025, LIANA mouse consensus; inferred from the human pair; PMID 15504110

Ligand: Adam7
Protein name: Disintegrin and metalloproteinase domain-containing protein 7